TBC/RABGAPs

Organism: Homo sapiens
Source: Reactome R-HSA-8854214

Rab GTPases are peripheral membrane proteins involved in membrane trafficking. Often through their indirect interactions with coat components, motors, tethering factors and SNAREs, the Rab GTPases serve as multifaceted organizers of almost all membrane trafficking processes in eukaryotic cells. To perform these diverse processes, Rab GTPases interconvert between an active GTP-bound form and an inactive, GDP-bound form. The GTP-bound activated form mediates membrane transport through specific interaction with multiple effector molecules (Zerial & McBride 2001, Stenmark 2009, Zhen & Stenmark 2015, Cherfils & Zeghouf 2013). Conversion from the GTP- to the GDP-bound form occurs through GTP hydrolysis, which is not only driven by the intrinsic GTPase activity of the Rab protein but is also catalysed by GTPase-activating proteins (GAPs). GAPs not only increase the rate of GTP hydrolysis, but they are also involved in the inactivation of RABs, making sure they are inactivated at the correct membrane. Human cells contain as many as 70 Rabs and at least 51 putative Rab GAPs (Pfeffer 2005). Only a few of these GAPs have been matched to a specific Rab substrate. The Tre-2/Bub2/Cdc16 (TBC) domain-containing RAB-specific GAPs (TBC/RABGAPs) are a key family of RAB regulators, where the TBC domain facilitates the inactivation of RABs by facilitating activation of GTPase activity of the RAB (Pan et al. 2006, Frasa et al. 2012, Stenmark 2009). Studies suggest that TBC/RABGAPs are more than just negative regulators of RABs and can integrate signalling between RABs and other small GTPases, thereby regulating numerous cellular processes like intracellular trafficking (Frasa et al. 2012).
PMID: 26272922, 22251903, 19603039, 23303910, 11252952, 16855591, 17901050, 16136184

Parent pathway: Rab regulation of trafficking

Steps (the source gives no order):

Step 1: TBC1D10A binds JFC1
TBC1D10A [microvillus] + SYTL1 [microvillus membrane] → TBC1D10A:JFC1 [microvillus membrane]
TBC1D10A (EPI64) stabilizes active ARF6 and also has an additional function in the ARF6-dependent pathway through regulating the levels of active RAB8A. RAB8A is involved in the recycling pathway from endosomes back to the plasma membrane. TBC1D10A binds the Rab8a effector JFC1 and reduces the level of Rab8a:GTP to regulate Rab8a/Arf6-dependent membrane trafficking. TBC1D10A binds JFC1 through its (Slp) homology domain (SHD), and JFC1 can simultaneously interact with active Rab8a (Hokanson & Bretscher 2011).
Where:
  TBC1D10A:JFC1 = complex of TBC1D10A, SYTL1
PMID: 22219378

Step 2: TBC1D25 (OATL1) binds ATG8 homologues
TBC1D25 [autophagosome] + ATG8 homologues [autophagosome membrane] → TBC1D25:ATG8 homoogues [autophagosome membrane]
TBC (Tre2/Bub2/Cdc16) domain family member 25 (TBC1D25 also referred as OATL1), a putative GTPase activating protein (GAP), is recruited to autophagosomes through an interaction with ATG8 homologues (LC3, GABARAP and GATE-16), and is involved in the fusion between autophagosomes and lysosomes through its GAP activity. OATL1 delays autophagosomal maturation by inhibiting the encounter between autophagosomes and lysosomes (Itoh et al. 2011).
Where:
  ATG8 homologues = any of GABARAP, GABARAPL2, MAP1LC3B
  TBC1D25:ATG8 homoogues = complex of TBC1D25, ATG8 homologues
PMID: 21383079

Step 3: TBC RabGAPs accelerate GTP hydrolysis by RAB35
RAB35:GTP [clathrin-coated endocytic vesicle membrane] + H2O [cytosol] → RAB35:GDP [clathrin-coated endocytic vesicle membrane] + Pi [cytosol]
Catalyst: RAB35:GTP [clathrin-coated endocytic vesicle membrane], GTPase activity (EC 3.6.5.-)
Positive regulators: RAB35 specific TBC RabGAPs [cytosol]
RAB35 is a Rab protein with both plasma membrane and endosomal membrane localization, where it controls vesicular trafficking. RAB35 regulates the endocytic recycling of numerous protein cargoes, is involved in the recycling of synaptic vesicles (Uytterhoeven et al. 2011; Allaire et al. 2010, Sato et al. 2008, Sheehan et al. 2106, Klinkert & Echard 2016), controls the fusion of exosomes (Hsu et al. 2010), and regulates the actin cytoskeleton (Zhang et al. 2009). At least five different members of the TBC protein family are GAPs for Rab35. The three members of TBC1D10A-C family (also known as EPI64A-C) are identified to have Rab35-specific GAP activity and regulate exosome secretion (Hsu et al. 2010). TBC1D10 family members are also involved in the endocytic recycling and prevent cytokinesis (Kouranti et al. 2006, Chesneau et al. 2012).
TBC1D13 was identified as a specific GAP for Rab35 and observed to act as a potent inhibitor of insulin-stimulated GLUT4 translocation (Davey et al. 2012). TBC1D24 is a homolog of a Drosophila protein called skywalker, which has been shown to exhibit GAP activity towards Rab35 (Uytterhoeven et al. 2011).
Where:
  RAB35:GTP = complex of GTP, RAB35
  RAB35:GDP = complex of RAB35, GDP
  RAB35 specific TBC RabGAPs = any of TBC1D10A, TBC1D10B, TBC1D10C, TBC1D13, TBC1D24
PMID: 19729655, 22762500, 16950109, 27329675, 18354496, 27535913, 20404108, 21458671, 22226746, 20159556

Step 4: TBC1D20 binds NS5A
TBC1D20 + POLG(2-191) → TBC1D20:POLG
Location: endoplasmic reticulum-Golgi intermediate compartment membrane
TBC (Tre2/Bub2/Cdc16) domain family member 20 (TBC1D20), is a member of the Rab GAP for Rab1, the Rab involved in the regulation of ER-to-Golgi transport. TBC1D20 also interacts with Hepatitis C virus (HCV) nonstructural protein NS5A and this interaction is necessary for efficient HCV infection. It has been proposed that the TBC1D20:NS5A interaction locally inactivates Rab1 at sites of nascent viral protein synthesis to promote redirection from a Golgi-bound pathway to the virus-induced membrane structures, supporting HCV RNA replication (Sklan et al. 2007).
Where:
  TBC1D20:POLG = complex of TBC1D20, POLG(2-191)
PMID: 17901050

Step 5: TBC1D7 binds TSC1-TSC2 complex
TBC1D7 + TSC1:TSC2 → TBC1D7:TSC1:TSC2
Location: cytosol
TBC1D7 (TBC1 domain family, member 7) is a TBC (Tre-2/Bub2/Cdc16) 1 domain protein. Though TBC domain not only acts as a putative GTPase-activating protein (GAP) for small GTPases like Rab, it also have important role in cell cycle regulation and/or oncogenesis. The tuberous sclerosis complex (TSC) tumor suppressors form the TSC1-TSC2 complex that senses specific cellular conditions to control rapamycin (mTOR) complex 1 (mTORC1) signalling. TBC1D7 stably binds to TSC1 to form the third core subunit of TSC1-TSC2 complex. The TSC1-TSC2-TBC1D7 interaction helps stabilise these three proteins in the Rhebulator complex (Nakashima et al. 2007, Dibble et al. 2012). This TSC1-TSC2 complex acts as a GAP for the small G-protein RHEB, accelerating its conversion from its active GTP-bound state to its inactive GDP-form (Huang & Manning 2008). The active RHEB is required for activation of the mTORC1, a key promoter of cell growth. In poor growth conditions, the TSC1-TSC2 complex is activated to down-regulate TORC1 activity, whereas in response to growth factors, the TSC1-TSC2 complex is inactivated to allow RHEB-GTP-dependent stimulation of growth.
Where:
  TSC1:TSC2 = complex of TSC2, TSC1
  TBC1D7:TSC1:TSC2 = complex of TBC1D7, TSC1:TSC2
PMID: 18466115, 22795129, 20095038, 17658474

Step 6: TBC1D10A (EPI64) binds ARF6:GTP
ARF6:GTP [recycling endosome membrane] + TBC1D10A [microvillus] → TBC1D10A:ARF6:GTP [recycling endosome membrane]
TBC1D10A (EPI64), a RabGAP protein with a Tre-2/Bub2/Cdc16 (TBC) domain, is an effector of ARF6 and regulates ARF6-dependent membrane trafficking (Hanono et al. 2006). The TBC domain of EPI64 binds to ARF6 and stabilizes ARF6:GTP levels in a manner that is independent of its GAP activity. This interaction keeps ARF6 in an active state either by locking ARF6:GTP in an active state or may sterically hinders ARF6 from associating with its GAP, delaying the hydrolysis of bound GTP to GDP (Hokanson & Bretscher 2011).
Where:
  ARF6:GTP = complex of GTP, ARF6
  TBC1D10A:ARF6:GTP = complex of ARF6:GTP, TBC1D10A
PMID: 22219378, 17145964

Step 7: TBC1D11 binds RAB6
RAB6:GTP [Golgi membrane] + RABGAP1 [cytosol] → RABGAP1:RAB6:GTP [Golgi membrane]
Rab6 is associated with Golgi and trans-Golgi (TGN) membranes in interphase and regulates a retrograde transport route connecting early endosomes to the endoplasmic reticulum (ER). TBC domain family, member 11 (TBC1D11 also referred as GAPCENA is a Rab GTPase and directly binds Rab6 via its N-terminal PTB domain (Cuif et al. 1999, Miserey-Lenkei et al. 2006).
Where:
  RAB6:GTP = complex of GTP, RAB6
  RAB6 = any of RAB6A, RAB6B
  RABGAP1:RAB6:GTP = complex of RAB6:GTP, RABGAP1
PMID: 16395330, 10202141

Step 8: TBC1D14 binds RAB11 and ULK1
TBC1D14 [recycling endosome] + RAB11 [recycling endosome membrane] + ULK1 [recycling endosome] → TBC1D14:RAB11:ULK1 [recycling endosome membrane]
TBC (Tre2/Bub2/Cdc16) domain family, member 14 (TBC1D14) is a putative Rab GTPase activating protein (GAP) member that binds to activated Rab11 and regulates starvation-induced autophagy. TBC1D14 does not have the GAP activity and may function as Rab11 effector. TBC1D14 also colocalizes and interacts with the autophagy kinase ULK1. Overexpression of TBC1D14 causes tubulation of recycling endosomes (REs), accumulation of the ULK1 complex and Rab11 on REs, and inhibition of vesicular transport from the RE (Longatti et al. 2012).
Where:
  RAB11 = any of RAB11A, RAB11B
  TBC1D14:RAB11:ULK1 = complex of TBC1D14, RAB11, ULK1
PMID: 22613832

Step 9: TBC1D17 binds OPTN:RAB8A
OPTN:RAB8:GTP [recycling endosome membrane] + TBC1D17 [recycling endosome] → OPTN:RAB8:GTP:TBC1D17 [recycling endosome membrane]
Rab8 is a small GTPase that is specifically involved in the regulation of secretory/recycling vesicles, modulation of the actin cytoskeleton, and cell polarity. TBC (Tre2/Bub2/Cdc16) domain family member 17 (TAB1CD17), a member of the Rab GTPase-activating protein, regulates Rab8-mediated endocytic trafficking of transferrin receptor through its interaction with optineurin (OPTN) (Vaibhava et al. 2012).
Where:
  OPTN:RAB8:GTP = complex of RAB8:GTP, OPTN
  RAB8:GTP = complex of GTP, RAB8
  RAB8 = any of RAB8A, RAB8B
  OPTN:RAB8:GTP:TBC1D17 = complex of OPTN:RAB8:GTP, TBC1D17
PMID: 22854040

Step 10: TBC1D16 accelerates GTP hydrolysis by RAB4A
GGC-RAB4A:GTP [cytoplasmic vesicle membrane] + H2O [cytosol] → Pi [cytosol] + GGC-RAB4A:GDP [cytoplasmic vesicle membrane]
Catalyst: GGC-RAB4A:GTP [cytoplasmic vesicle membrane], GTPase activity (EC 3.6.5.-)
Positive regulators: TBC1D16 [cytosol]
RAB4A is a master regulator of receptor recycling from endocytic compartments to the plasma membrane. It is involved in transferrin receptor recycling and EGFR trafficking and signalling. TBC (Tre2/Bub2/Cdc16) domain family member 16 (TBC1D16), is a GTPase activating protein for Rab4A and enhances the intrinsic rate of GTP hydrolysis by RAB4A (Goueli et al. 2012).
Where:
  GGC-RAB4A:GTP = complex of GTP, GGC-RAB4A
  GGC-RAB4A: with S-geranylgeranyl-L-cysteine at 216, S-geranylgeranyl-L-cysteine at 218
  GGC-RAB4A:GDP = complex of GDP, GGC-RAB4A
PMID: 23019362

Step 11: TBC1D2A accerlates GTP hydrolysis by RAB7
RAB7A:GTP [lysosomal membrane] + H2O [cytosol] → RAB7A:GDP [lysosomal membrane] + Pi [cytosol]
Catalyst: RAB7A:GTP [lysosomal membrane], GTPase activity (EC 3.6.5.-)
Positive regulators: TBC1D2 [cytosol]
RAB7, a small GTPase of the Rab family is associated with both endosomes and lysosomes. It facilitates endosomal maturation, transport from late endosomes to lysosomes, and the positioning of endosomes and lysosomes via regulating their movement along the cytoskeleton. RAB7 is inactivated through hydrolysis of bound GTP into GDP by its intrinsic GTPase activity, which is catalysed by the activity of a GAP (GTPase activating protein).
TBC1 domain family member 2A (TBC1D2A also referred as ARMUS for variant c; PARIS1 for variant a) is a member of the TBC/RabGAP family (Tre2/Bub2/Cdc16; TBC domain) that specifically inactivates RAB7 by accelerating its GTPase activity. TBC1D2A binds specifically to activated Rac1 and its C-terminal TBC/RabGAP domain inactivates RAB7 to promote ARF6-induced E-Cadherin degradation (Frasa et al. 2010). During the regulation of autophagy, TBC1D2A is recruited to autophagosomes by interacting with LC3, a core autophagy regulator, thereby inhibiting RAB7 (Carroll et al. 2013)
Where:
  RAB7A:GTP = complex of RAB7A(1-207), GTP
  RAB7A:GDP = complex of RAB7A(1-207), GDP
PMID: 20116244, 23562278

Step 12: TBC1D25 accelerates GTP hydrolysis by RAB33B
RAB33:GTP [Golgi membrane] + H2O [cytosol] → Pi [cytosol] + RAB33:GDP [Golgi membrane]
Catalyst: RAB33:GTP [Golgi membrane], GTPase activity (EC 3.6.5.-)
Positive regulators: TBC1D25 [autophagosome]
RAB33B a medial Golgi-resident Rab involved in retrograde transport, is a target of TBC1D25 (OATL1). TBC1D25 significantly accelerates the GTP hydrolysis activity of RAB33B in a dose-dependent manner (Itoh et al. 2011).
Where:
  RAB33:GTP = complex of RAB33, GTP
  RAB33 = any of RAB33A, RAB33B
  RAB33:GDP = complex of RAB33, GDP
PMID: 21383079

Step 13: TBC1D3 binds RAB5
GGA1,2,3:RAB5:GTP:RABGEF1 + TBC1D3 → TBC1D3:GGA:RAB5:GTP:RABGEF1
Location: early endosome membrane
TBC1 domain family member 3 (TBC1D3) belongs to the TBC/RabGAPs family and contains a TBC (Tre-2/Bub2/Cdc16) domain but has no GAP activity. It regulates macropinocytosis in response to epidermal growth factor (EGF), and facilitates crosstalk between the GTPases ARF6 and RAB5 (Frittoli et al. 2008). TBC1D3 binds to the ARF6 effector protein GGA (Golgi-localized, gamma-ear-containing, ARF-binding protein), which binds to a complex consisting of the RAB5GEF, rabaptin 5-associated exchange factor for Rab5 (RABEX5), and the Rab5 effector Rabaptin-5, thereby providing an indirect interaction between TBC1D3 and RAB5. Although TBC1D3 associates with Rab5, it may operate as a Rab5 effector, and not as a Rab5 GAP (Huaiping et al. 2007, Wainszelbaum et al. 2008).
Where:
  GGA1,2,3:RAB5:GTP:RABGEF1 = complex of GGA1,2,3, RAB5:GTP, RABGEF1, RABEP1
  GGA1,2,3 = any of GGA1, GGA2, GGA3
  RAB5:GTP = any of RAB5A:GTP, RAB5B:GTP, RAB5C:GTP
  RAB5A:GTP = complex of RAB5A, GTP
  RAB5B:GTP = complex of GTP, RAB5B(1-215)
  RAB5C:GTP = complex of RAB5C, GTP
  TBC1D3:GGA:RAB5:GTP:RABGEF1 = complex of GGA1,2,3:RAB5:GTP:RABGEF1, TBC1D3
PMID: 18319245, 18199687, 17699593

Step 14: TBC1D15 accelerates GTP hydrolysis by RAB7
H2O [cytosol] + RAB7:GTP [lysosomal membrane] → Pi [cytosol] + RAB7:GDP [lysosomal membrane]
Catalyst: RAB7:GTP [lysosomal membrane], GTPase activity (EC 3.6.5.-)
Positive regulators: TBC1D15 [cytosol]
The small GTPase Rab7 promotes fusion events between late endosomes and lysosomes. TBC domain family, member 15 (TAB1CD15) is ubiquitously expressed and localized predominantly to the cytosol. TBC1D15 stimulates the intrinsic GTPase activity of Rab7, reducing Rab7 binding to its effector protein RILP, fragmenting the lysosome, and conferring resistance to growth factor withdrawal-induced cell death (Zhang et al. 2005, Peralta et al. 2010).
Where:
  RAB7:GTP = complex of RAB7, GTP
  RAB7 = any of RAB7A(1-207), RAB7B
  RAB7:GDP = complex of GDP, RAB7
PMID: 16055087, 20363736

Participating genes (44): ARF6, GABARAP, GABARAPL2, GGA1, GGA2, GGA3, MAP1LC3B, OPTN, RAB11A, RAB11B, RAB33A, RAB33B, RAB35, RAB4A, RAB5A, RAB5B, RAB5C, RAB6A, RAB6B, RAB7A, RAB7B, RAB8A, RAB8B, RABEP1, RABGAP1, RABGEF1, SYTL1, TBC1D10A, TBC1D10B, TBC1D10C, TBC1D13, TBC1D14, TBC1D15, TBC1D16, TBC1D17, TBC1D2, TBC1D20, TBC1D24, TBC1D25, TBC1D3, TBC1D7, TSC1, TSC2, ULK1
Hepatitis C virus (isolate H77) genes: POLG